A compound

[Properties]
Formula: C10H13N5O4. H2O
Exact mass: 285.1073
Mol weight: 285.26

Name of this compound: Vidarabine
KEGG compound C07195
Also called: 9-beta-D-Arabino furanosyl adenine monohydrate

[Comment]
Same as: D00406

[Cross-references]
CAS: 24356-66-9
PubChem: 9404
ChEBI: 9978
J-GLOBAL: J1.592.461F
